Glutamate [NMDA] receptor subunit 3A (gene GRIN3A, UniProt Q8TCU5, HMDBP07845, locus 9q31.1); also called N-methyl-D-aspartate receptor subtype 3A, NMDAR-L, NMDAR3A, NR3A

Organism: Homo sapiens
Location: Cell membrane; Multi-pass membrane protein; Cell junction; Cell junction; synapse; synapse; postsynaptic cell membrane; postsynaptic cell membrane; postsynaptic density
General function: Involved in ionotropic glutamate receptor activity
Specific function: NMDA receptor subtype of glutamate-gated ion channels with reduced single-channel conductance, low calcium permeability and low voltage-dependent sensitivity to magnesium. Mediated by glycine. May play a role in the development of dendritic spines. May play a role in PPP2CB-NMDAR mediated signaling mechanism
Domains: Lig_chan (PF00060), SBP_bac_3 (PF00497)

Associated metabolites
Calcium; Magnesium; Dextromethorphan; Ethanol (PMID 17139284, 17016423, 21289476, 21204417, 21204407, 21163614); L-Glutamic acid (PMID 17139284, 17016423); Tramadol (PMID 15845694); Methadone (PMID 17139284, 17016423, 19717013); Ethopropazine (PMID 17139284, 17016423, 12681372, 2849655); Acamprosate (PMID 17502428); Procaine (PMID 17139284, 17016423, 16299047, 11812692); Amantadine (PMID 15800186, 10443547); Felbamate (PMID 17139284, 17016423); Memantine (PMID 17502428, 11823786, 16719808, 16377242, 14530799); Trifluoroacetic acid (PMID 8968191); Chloroprocaine (PMID 17139284, 17016423); Orphenadrine (PMID 17139284, 17016423, 8788072)

Pathways
3-Methylthiofentanyl Action Pathway (SMP00679); Alfentanil Action Pathway (SMP00413); Alvimopan Action Pathway (SMP00685); Anileridine Action Pathway (SMP00674); Benzocaine Action Pathway (SMP00392); Bupivacaine Action Pathway (SMP00393); Buprenorphine Action Pathway (SMP00684); Carfentanil Action Pathway (SMP00414); Chloroprocaine Action Pathway (SMP00394); Citalopram Action Pathway (SMP00424); Cocaine Action Pathway (SMP00395); Codeine Action Pathway (SMP00405); Desipramine Action Pathway (SMP00423); Dezocine Action Pathway (SMP00676); Dibucaine Action Pathway (SMP00396); Dihydromorphine Action Pathway (SMP00689); Dimethylthiambutene Action Pathway (SMP00680); Diphenoxylate Action Pathway (SMP00675); Escitalopram Action Pathway (SMP00425); Ethylmorphine Action Pathway (SMP00681); Fentanyl Action Pathway (SMP00415); Fluoxetine Action Pathway (SMP00426); Heroin Action Pathway (SMP00407); Hydrocodone Action Pathway (SMP00411); Hydromorphone Action Pathway (SMP00410); Imipramine Action Pathway (SMP00422); Ketobemidone  Action Pathway (SMP00690); Levallorphan Action Pathway (SMP00683); Levobupivacaine Action Pathway (SMP00397); Levomethadyl Acetate Action Action Pathway (SMP00677); Levorphanol Action Pathway (SMP00673); Lidocaine (Local Anaesthetic) Action Pathway (SMP00398); Mepivacaine Action Pathway (SMP00399); Methadone Action Pathway (SMP00408); Methadone Metabolism Pathway (SMP00624); Methadyl Acetate Action Pathway (SMP00678); Morphine Action Pathway (SMP00406); Nalbuphine Action Pathway (SMP00691); Naloxone Action Pathway (SMP00688); Naltrexone Action Pathway (SMP00687); Nicotine Action Pathway (SMP00431); Oxybuprocaine Action Pathway (SMP00400); Oxycodone Action Pathway (SMP00409); Oxymorphone Action Pathway (SMP00412); Pentazocine Action Pathway (SMP00686); Prilocaine Action Pathway (SMP00401); Procaine Action Pathway (SMP00402); Proparacaine Action Pathway (SMP00403); Propoxyphene Action Pathway (SMP00672); Remifentanil Action Pathway (SMP00416); Ropivacaine Action Pathway (SMP00404); Sufentanil Action Pathway (SMP00417); Tramadol Action Action Pathway (SMP00671)

Gene Ontology
Component: membrane; cell part; periplasmic space; outer membrane-bounded periplasmic space
Function: receptor activity; ion channel activity; ion transmembrane transporter activity; transmembrane transporter activity; substrate-specific transmembrane transporter activity; ligand-gated ion channel activity; transmembrane receptor activity; transporter activity; signal transducer activity; molecular transducer activity; extracellular ligand-gated ion channel activity; excitatory extracellular ligand-gated ion channel activity; extracellular-glutamate-gated ion channel activity; glutamate receptor activity; ionotropic glutamate receptor activity
Process: ion transport; transport; establishment of localization

References
PMID 15489334, PMID 15164053, PMID 11853319, PMID 11735224, PMID 11880201, PMID 14684485, PMID 11588171